MUB1 (SGD:S000004706)
GO-CAM causal activity model. Organism: Saccharomyces cerevisiae S288C.

Annotated activities:
- MUB1 acts in ubiquitin-dependent protein catabolic process (input RPN4) [mutant phenotype: PMID 18070918]
- MUB1 has zinc ion binding [automatically integrated combinatorial: PMID 30358795]
Other statements:
- MUB1 (part of MUB1-RAD6-UBR2 ubiquitin ligase complex) [physical interaction: PMID 18070918]